Regulon: LevR regulon
Species: Bacillus licheniformis DSM 13
Database: RegPrecise 3
Biological process: Levan utilization
Regulator family: [Other]
Regulator locus tag: BLi02832
Regulog: LevR - Bacillales
Regulator type: Transcription factor
Regulation mode: activator
Size: 5 genes in 1 operons
Method: comparative genomics reconstruction; positions are relative to the first gene's start codon

Regulated operons:
Operon levD-levE-levF-levG-sacC
  Site: AACCTGTATTAA-(13)-TTAATACAGGTT at -172 (score 11.9)
  levD (BLi02831): PTS system, mannose-specific IIA component (EC 2.7.1.69) / PTS system, fructose-specific IIA component (EC 2.7.1.69)
  levE (BLi02830): PTS system, mannose-specific IIB component (EC 2.7.1.69) / PTS system, fructose-specific IIB component (EC 2.7.1.69)
  levF (BLi02829): PTS system, mannose-specific IIC component (EC 2.7.1.69) / PTS system, fructose-specific IIC component (EC 2.7.1.69)
  levG (BLi02828): PTS system, mannose-specific IID component (EC 2.7.1.69) / PTS system, fructose-specific IID component (EC 2.7.1.69)
  sacC (BLi02827): Levanase (EC 3.2.1.65)
